Olfr728 (MGI:MGI:3030562)
GO-CAM causal activity model. Organism: Mus musculus.

Annotated activities:
- Or4k1 acts causally upstream of or within G protein-coupled receptor signaling pathway [sequence alignment: PMID 14611657]
- Or4k1 acts causally upstream of or within sensory perception of smell [sequence alignment: PMID 14611657]
- Or4k1 has olfactory receptor activity [sequence alignment: PMID 14611657]
Other statements:
- Or4k1 (located in membrane) [sequence alignment: PMID 14611657]